# activating signal cointegrator complex subunit 1
KEGG ortholog K18666
Symbol: ASCC1

[Diseases]
* Barrett esophagus (H01901)
* Spinal muscular atrophy with congenital bone fractures (H02238)

[Functional classification]
* KEGG Orthology (KO) > Not Included in Pathway or Brite > Unclassified: genetic information processing > Transcription

[Genes in model organisms]
* Homo sapiens (human): ASCC1
* Mus musculus (house mouse): Ascc1
* Drosophila melanogaster (fruit fly): CG12129
* Caenorhabditis elegans (nematode): ascc-1
* Arabidopsis thaliana (thale cress): AT3G16230
* Rattus norvegicus (rat): Ascc1
* Danio rerio (zebrafish): ascc1
* Oryza sativa japonica (Japanese rice): 4325894

[References]
* Almeida-Vega S et al. Gastrin activates paracrine networks leading to induction of PAI-2 via MAZ and ASC-1. Am J Physiol Gastrointest Liver Physiol 296:G414-23 (2009) doi:10.1152/ajpgi.90340.2008
* Jung DJ et al. Novel transcription coactivator complex containing activating signal cointegrator 1. Mol Cell Biol 22:5203-11 (2002) doi:10.1128/MCB.22.14.5203-5211.2002
